Pathway: UMP biosynthesis via de novo pathway
Organism: Lactobacillus acidophilus (strain ATCC 700396 / NCK56 / N2 / NCFM)

Class: Pyrimidine metabolism

Member: Dihydroorotate dehydrogenase A (fumarate), gene pyrD (LBA1384), UniProt Q5FJB5, EC 1.3.98.1
  (S)-dihydroorotate + fumarate = orotate + succinate [RHEA:30059]
  Cofactors: FMN
  Location: Cytoplasm
  Function: Catalyzes the conversion of dihydroorotate to orotate with fumarate as the electron acceptor.

Sub-pathway: (S)-dihydroorotate from bicarbonate
Step 1 of 3: Carbamoyl phosphate synthase large chain, gene carB (LBA1379), UniProt Q5FJC0, EC 6.3.4.16, 6.3.5.5
  hydrogencarbonate + L-glutamine + 2 ATP + H2O = carbamoyl phosphate + L-glutamate + 2 ADP + phosphate + 2 H(+) [RHEA:18633]
  hydrogencarbonate + NH4(+) + 2 ATP = carbamoyl phosphate + 2 ADP + phosphate + 2 H(+) [RHEA:18029]
  Cofactors: Mg(2+), Mn(2+)
  Function: Large subunit of the glutamine-dependent carbamoyl phosphate synthetase (CPSase). CPSase catalyzes the formation of carbamoyl phosphate from the ammonia moiety of glutamine, carbonate, and phosphate donated by ATP, constituting the first step of 2 biosynthetic pathways, one leading to arginine and/or urea and the other to pyrimidine nucleotides. The large subunit (synthetase) binds the substrates ammonia (free or transferred from glutamine from the small subunit), hydrogencarbonate and ATP and carries out an ATP-coupled ligase reaction, activating hydrogencarbonate by forming carboxy phosphate which reacts with ammonia to form carbamoyl phosphate.
  Evidence for the pathway: by sequence model
Step 2 of 3: Aspartate carbamoyltransferase catalytic subunit, gene pyrB (LBA1382), UniProt Q5FJB7, EC 2.1.3.2
  carbamoyl phosphate + L-aspartate = N-carbamoyl-L-aspartate + phosphate + H(+) [RHEA:20013]
  Evidence for the pathway: by sequence model
Step 3 of 3: Dihydroorotase, gene pyrC (LBA1381), UniProt Q5FJB8, EC 3.5.2.3
  (S)-dihydroorotate + H2O = N-carbamoyl-L-aspartate + H(+) [RHEA:24296]
  Cofactors: Zn(2+)
  Evidence for the pathway: by sequence model

Sub-pathway: UMP from orotate
Step 2 of 2: Orotidine 5'-phosphate decarboxylase, gene pyrF (LBA1386), UniProt Q5FJB3, EC 4.1.1.23
  orotidine 5'-phosphate + H(+) = UMP + CO2 [RHEA:11596]
  Evidence for the pathway: by sequence model
